The first steps of the PQ biosynthetic pathway in the cyanobacterium Synechocystis sp
Chorismate Pyruvate-Lyase and 4-Hydroxy-3-solanesylbenzoate Decarboxylase Are Required for Plastoquinone Biosynthesis in the Cyanobacterium Synechocystis sp. PCC6803. Christian Pfaff, et al. J Biol Chem. 2014 Jan 31;289(5):2675-2686. PMC3908401, FIGURE 10

The first steps of the PQ biosynthetic pathway in the cyanobacterium Synechocystis sp. in comparison to ubiquinone biosynthesis in the proteobacterium E. coli and PQ biosynthesis in the higher plant A. thaliana. The dashed arrows indicate that further hydroxylation and methylation reaction steps are required for ubiquinone and PQ biosynthesis.
